CTP biosynthesis via de novo pathway in Stutzerimonas stutzeri (strain A1501) (Pseudomonas stutzeri)

Class: Pyrimidine metabolism

Sub-pathway: UDP from UMP (UMPK route)
Step 1 of 1: Uridylate kinase, gene pyrH (PST_1539), UniProt A4VJS3, EC 2.7.4.22
  UMP + ATP = UDP + ADP [RHEA:24400]
  Regulation: Inhibited by UTP.
  Location: Cytoplasm
  Function: Catalyzes the reversible phosphorylation of UMP to UDP.
  Evidence for the pathway: by sequence model

Sub-pathway: CTP from UDP
Step 2 of 2: CTP synthase, gene pyrG (PST_1555), UniProt A4VJT9, EC 6.3.4.2
  UTP + L-glutamine + ATP + H2O = CTP + L-glutamate + ADP + phosphate + 2 H(+) [RHEA:26426]
  L-glutamine + H2O = L-glutamate + NH4(+) [RHEA:15889]
  UTP + NH4(+) + ATP = CTP + ADP + phosphate + 2 H(+) [RHEA:16597]
  Regulation: Allosterically activated by GTP, when glutamine is the substrate; GTP has no effect on the reaction when ammonia is the substrate. The allosteric effector GTP functions by stabilizing the protein conformation that binds the tetrahedral intermediate(s) formed during glutamine hydrolysis. Inhibited by the product CTP, via allosteric rather than competitive inhibition.
  Evidence for the pathway: by sequence model
